6-hydroxy-5-((p- sulfophenyl)azo)-2-naphthalenesulfonic acid disodium salt (part 1 of 2)
Homo sapiens, Comparative Toxicogenomics Database, MeSH C005842

6-hydroxy-5-((p- sulfophenyl)azo)-2-naphthalenesulfonic acid disodium salt results in increased expression of mRNA:
- TFF1 (PMID 22562034)
- TPH1 (PMID 36539404)

6-hydroxy-5-((p- sulfophenyl)azo)-2-naphthalenesulfonic acid disodium salt results in decreased activity of protein:
- CAT (PMID 31301288)

6-hydroxy-5-((p- sulfophenyl)azo)-2-naphthalenesulfonic acid disodium salt results in increased activity of protein:
- ESR1 (PMID 22562034)

6-hydroxy-5-((p- sulfophenyl)azo)-2-naphthalenesulfonic acid disodium salt results in decreased expression of mRNA:
- SLC6A4 (PMID 34748853)

Interactions in context:
- [6-hydroxy-5-((p- sulfophenyl)azo)-2-naphthalenesulfonic acid disodium salt co-treated with Glycochenodeoxycholic Acid co-treated with Deoxycholic Acid co-treated with Chenodeoxycholic Acid co-treated with Glycodeoxycholic Acid co-treated with Glycocholic Acid] results in increased expression of ABCB11 mRNA (PMID 34589561)
- [Glycochenodeoxycholic Acid co-treated with Deoxycholic Acid co-treated with Chenodeoxycholic Acid co-treated with Glycodeoxycholic Acid co-treated with Glycocholic Acid co-treated with 6-hydroxy-5-((p- sulfophenyl)azo)-2-naphthalenesulfonic acid disodium salt] results in increased expression of ABCB11 mRNA (PMID 33819548)
- [Glycochenodeoxycholic Acid co-treated with Deoxycholic Acid co-treated with Chenodeoxycholic Acid co-treated with Glycodeoxycholic Acid co-treated with Glycocholic Acid co-treated with 6-hydroxy-5-((p- sulfophenyl)azo)-2-naphthalenesulfonic acid disodium salt] results in increased expression of ABCC2 mRNA (PMID 33819548)
- [Glycochenodeoxycholic Acid co-treated with Deoxycholic Acid co-treated with Chenodeoxycholic Acid co-treated with Glycodeoxycholic Acid co-treated with Glycocholic Acid co-treated with 6-hydroxy-5-((p- sulfophenyl)azo)-2-naphthalenesulfonic acid disodium salt] results in decreased expression of ABCC3 mRNA (PMID 33819548)
- [6-hydroxy-5-((p- sulfophenyl)azo)-2-naphthalenesulfonic acid disodium salt co-treated with Glycochenodeoxycholic Acid co-treated with Deoxycholic Acid co-treated with Chenodeoxycholic Acid co-treated with Glycodeoxycholic Acid co-treated with Glycocholic Acid] results in increased expression of ABCG1 mRNA (PMID 34589561)
- [Glycochenodeoxycholic Acid co-treated with Deoxycholic Acid co-treated with Chenodeoxycholic Acid co-treated with Glycodeoxycholic Acid co-treated with Glycocholic Acid co-treated with 6-hydroxy-5-((p- sulfophenyl)azo)-2-naphthalenesulfonic acid disodium salt] results in increased expression of ABCG2 mRNA (PMID 33819548)
- [Glycochenodeoxycholic Acid co-treated with Deoxycholic Acid co-treated with Chenodeoxycholic Acid co-treated with Glycodeoxycholic Acid co-treated with Glycocholic Acid co-treated with 6-hydroxy-5-((p- sulfophenyl)azo)-2-naphthalenesulfonic acid disodium salt] results in decreased expression of ABCG8 mRNA (PMID 33819548)
- [Glycochenodeoxycholic Acid co-treated with Deoxycholic Acid co-treated with Chenodeoxycholic Acid co-treated with Glycodeoxycholic Acid co-treated with Glycocholic Acid co-treated with 6-hydroxy-5-((p- sulfophenyl)azo)-2-naphthalenesulfonic acid disodium salt] results in increased expression of ADGRG1 mRNA (PMID 33819548)
- [Glycochenodeoxycholic Acid co-treated with Deoxycholic Acid co-treated with Chenodeoxycholic Acid co-treated with Glycodeoxycholic Acid co-treated with Glycocholic Acid co-treated with 6-hydroxy-5-((p- sulfophenyl)azo)-2-naphthalenesulfonic acid disodium salt] results in decreased expression of ADH1C mRNA (PMID 33819548)
- [6-hydroxy-5-((p- sulfophenyl)azo)-2-naphthalenesulfonic acid disodium salt co-treated with Glycochenodeoxycholic Acid co-treated with Deoxycholic Acid co-treated with Chenodeoxycholic Acid co-treated with Glycodeoxycholic Acid co-treated with Glycocholic Acid] results in decreased expression of ADH4 mRNA (PMID 34589561)
- [Glycochenodeoxycholic Acid co-treated with Deoxycholic Acid co-treated with Chenodeoxycholic Acid co-treated with Glycodeoxycholic Acid co-treated with Glycocholic Acid co-treated with 6-hydroxy-5-((p- sulfophenyl)azo)-2-naphthalenesulfonic acid disodium salt] results in decreased expression of ADH4 mRNA (PMID 33819548)
- [Glycochenodeoxycholic Acid co-treated with Deoxycholic Acid co-treated with Chenodeoxycholic Acid co-treated with Glycodeoxycholic Acid co-treated with Glycocholic Acid co-treated with 6-hydroxy-5-((p- sulfophenyl)azo)-2-naphthalenesulfonic acid disodium salt] results in decreased expression of ADH6 mRNA (PMID 33819548)
- [6-hydroxy-5-((p- sulfophenyl)azo)-2-naphthalenesulfonic acid disodium salt co-treated with Glycochenodeoxycholic Acid co-treated with Deoxycholic Acid co-treated with Chenodeoxycholic Acid co-treated with Glycodeoxycholic Acid co-treated with Glycocholic Acid] results in decreased expression of AFM mRNA (PMID 34589561)
- [6-hydroxy-5-((p- sulfophenyl)azo)-2-naphthalenesulfonic acid disodium salt co-treated with Glycochenodeoxycholic Acid co-treated with Deoxycholic Acid co-treated with Chenodeoxycholic Acid co-treated with Glycodeoxycholic Acid co-treated with Glycocholic Acid] results in decreased expression of AHSG mRNA (PMID 34589561)
- [6-hydroxy-5-((p- sulfophenyl)azo)-2-naphthalenesulfonic acid disodium salt co-treated with Glycochenodeoxycholic Acid co-treated with Deoxycholic Acid co-treated with Chenodeoxycholic Acid co-treated with Glycodeoxycholic Acid co-treated with Glycocholic Acid] results in increased expression of AKR1C1 mRNA (PMID 34589561)
- [Glycochenodeoxycholic Acid co-treated with Deoxycholic Acid co-treated with Chenodeoxycholic Acid co-treated with Glycodeoxycholic Acid co-treated with Glycocholic Acid co-treated with 6-hydroxy-5-((p- sulfophenyl)azo)-2-naphthalenesulfonic acid disodium salt] results in decreased expression of AKR1C4 mRNA (PMID 33819548)
- [Glycochenodeoxycholic Acid co-treated with Deoxycholic Acid co-treated with Chenodeoxycholic Acid co-treated with Glycodeoxycholic Acid co-treated with Glycocholic Acid co-treated with 6-hydroxy-5-((p- sulfophenyl)azo)-2-naphthalenesulfonic acid disodium salt] results in decreased expression of AKR1D1 mRNA (PMID 33819548)
- [Glycochenodeoxycholic Acid co-treated with Deoxycholic Acid co-treated with Chenodeoxycholic Acid co-treated with Glycodeoxycholic Acid co-treated with Glycocholic Acid co-treated with 6-hydroxy-5-((p- sulfophenyl)azo)-2-naphthalenesulfonic acid disodium salt] results in decreased expression of AKR7A3 mRNA (PMID 33819548)
- [Glycochenodeoxycholic Acid co-treated with Deoxycholic Acid co-treated with Chenodeoxycholic Acid co-treated with Glycodeoxycholic Acid co-treated with Glycocholic Acid co-treated with 6-hydroxy-5-((p- sulfophenyl)azo)-2-naphthalenesulfonic acid disodium salt] results in decreased expression of ALB mRNA (PMID 33819548)
- [6-hydroxy-5-((p- sulfophenyl)azo)-2-naphthalenesulfonic acid disodium salt co-treated with Glycochenodeoxycholic Acid co-treated with Deoxycholic Acid co-treated with Chenodeoxycholic Acid co-treated with Glycodeoxycholic Acid co-treated with Glycocholic Acid] results in decreased expression of ALDH8A1 mRNA (PMID 34589561)
- [6-hydroxy-5-((p- sulfophenyl)azo)-2-naphthalenesulfonic acid disodium salt co-treated with Glycochenodeoxycholic Acid co-treated with Deoxycholic Acid co-treated with Chenodeoxycholic Acid co-treated with Glycodeoxycholic Acid co-treated with Glycocholic Acid] results in decreased expression of ALDOB mRNA (PMID 34589561)
- [Glycochenodeoxycholic Acid co-treated with Deoxycholic Acid co-treated with Chenodeoxycholic Acid co-treated with Glycodeoxycholic Acid co-treated with Glycocholic Acid co-treated with 6-hydroxy-5-((p- sulfophenyl)azo)-2-naphthalenesulfonic acid disodium salt] results in decreased expression of ALPP mRNA (PMID 33819548)
- [Glycochenodeoxycholic Acid co-treated with Deoxycholic Acid co-treated with Chenodeoxycholic Acid co-treated with Glycodeoxycholic Acid co-treated with Glycocholic Acid co-treated with 6-hydroxy-5-((p- sulfophenyl)azo)-2-naphthalenesulfonic acid disodium salt] results in increased expression of AMPD3 mRNA (PMID 33819548)
- [6-hydroxy-5-((p- sulfophenyl)azo)-2-naphthalenesulfonic acid disodium salt co-treated with Glycochenodeoxycholic Acid co-treated with Deoxycholic Acid co-treated with Chenodeoxycholic Acid co-treated with Glycodeoxycholic Acid co-treated with Glycocholic Acid] results in decreased expression of ANLN mRNA (PMID 34589561)
- [6-hydroxy-5-((p- sulfophenyl)azo)-2-naphthalenesulfonic acid disodium salt co-treated with Glycochenodeoxycholic Acid co-treated with Deoxycholic Acid co-treated with Chenodeoxycholic Acid co-treated with Glycodeoxycholic Acid co-treated with Glycocholic Acid] results in increased expression of AQP4 mRNA (PMID 34589561)
- [6-hydroxy-5-((p- sulfophenyl)azo)-2-naphthalenesulfonic acid disodium salt co-treated with Glycochenodeoxycholic Acid co-treated with Deoxycholic Acid co-treated with Chenodeoxycholic Acid co-treated with Glycodeoxycholic Acid co-treated with Glycocholic Acid] results in increased expression of ATP8B5P mRNA (PMID 34589561)
- [Glycochenodeoxycholic Acid co-treated with Deoxycholic Acid co-treated with Chenodeoxycholic Acid co-treated with Glycodeoxycholic Acid co-treated with Glycocholic Acid co-treated with 6-hydroxy-5-((p- sulfophenyl)azo)-2-naphthalenesulfonic acid disodium salt] results in increased expression of BCL2L1 mRNA (PMID 33819548)
- [6-hydroxy-5-((p- sulfophenyl)azo)-2-naphthalenesulfonic acid disodium salt co-treated with Glycochenodeoxycholic Acid co-treated with Deoxycholic Acid co-treated with Chenodeoxycholic Acid co-treated with Glycodeoxycholic Acid co-treated with Glycocholic Acid] results in increased expression of BTBD11 mRNA (PMID 34589561)
- [6-hydroxy-5-((p- sulfophenyl)azo)-2-naphthalenesulfonic acid disodium salt co-treated with Glycochenodeoxycholic Acid co-treated with Deoxycholic Acid co-treated with Chenodeoxycholic Acid co-treated with Glycodeoxycholic Acid co-treated with Glycocholic Acid] results in decreased expression of C1QTNF7 mRNA (PMID 34589561)
- [6-hydroxy-5-((p- sulfophenyl)azo)-2-naphthalenesulfonic acid disodium salt co-treated with Glycochenodeoxycholic Acid co-treated with Deoxycholic Acid co-treated with Chenodeoxycholic Acid co-treated with Glycodeoxycholic Acid co-treated with Glycocholic Acid] results in decreased expression of C9 mRNA (PMID 34589561)
- [Glycochenodeoxycholic Acid co-treated with Deoxycholic Acid co-treated with Chenodeoxycholic Acid co-treated with Glycodeoxycholic Acid co-treated with Glycocholic Acid co-treated with 6-hydroxy-5-((p- sulfophenyl)azo)-2-naphthalenesulfonic acid disodium salt] results in decreased expression of CACNA2D1 mRNA (PMID 33819548)
- [Glycochenodeoxycholic Acid co-treated with Deoxycholic Acid co-treated with Chenodeoxycholic Acid co-treated with Glycodeoxycholic Acid co-treated with Glycocholic Acid co-treated with 6-hydroxy-5-((p- sulfophenyl)azo)-2-naphthalenesulfonic acid disodium salt] results in decreased expression of CAT mRNA (PMID 33819548)
- [6-hydroxy-5-((p- sulfophenyl)azo)-2-naphthalenesulfonic acid disodium salt co-treated with Glycochenodeoxycholic Acid co-treated with Deoxycholic Acid co-treated with Chenodeoxycholic Acid co-treated with Glycodeoxycholic Acid co-treated with Glycocholic Acid] results in decreased expression of CDK1 mRNA (PMID 34589561)
- [6-hydroxy-5-((p- sulfophenyl)azo)-2-naphthalenesulfonic acid disodium salt co-treated with Glycochenodeoxycholic Acid co-treated with Deoxycholic Acid co-treated with Chenodeoxycholic Acid co-treated with Glycodeoxycholic Acid co-treated with Glycocholic Acid] results in decreased expression of CEP55 mRNA (PMID 34589561)
- [6-hydroxy-5-((p- sulfophenyl)azo)-2-naphthalenesulfonic acid disodium salt co-treated with Glycochenodeoxycholic Acid co-treated with Deoxycholic Acid co-treated with Chenodeoxycholic Acid co-treated with Glycodeoxycholic Acid co-treated with Glycocholic Acid] results in decreased expression of CFHR4 mRNA (PMID 34589561)
- [Glycochenodeoxycholic Acid co-treated with Deoxycholic Acid co-treated with Chenodeoxycholic Acid co-treated with Glycodeoxycholic Acid co-treated with Glycocholic Acid co-treated with 6-hydroxy-5-((p- sulfophenyl)azo)-2-naphthalenesulfonic acid disodium salt] results in decreased expression of CHI3L1 mRNA (PMID 33819548)
- [6-hydroxy-5-((p- sulfophenyl)azo)-2-naphthalenesulfonic acid disodium salt co-treated with Glycochenodeoxycholic Acid co-treated with Deoxycholic Acid co-treated with Chenodeoxycholic Acid co-treated with Glycodeoxycholic Acid co-treated with Glycocholic Acid] results in decreased expression of COL3A1 mRNA (PMID 34589561)
- [6-hydroxy-5-((p- sulfophenyl)azo)-2-naphthalenesulfonic acid disodium salt co-treated with Glycochenodeoxycholic Acid co-treated with Deoxycholic Acid co-treated with Chenodeoxycholic Acid co-treated with Glycodeoxycholic Acid co-treated with Glycocholic Acid] results in decreased expression of CPS1 mRNA (PMID 34589561)
- [6-hydroxy-5-((p- sulfophenyl)azo)-2-naphthalenesulfonic acid disodium salt co-treated with Glycochenodeoxycholic Acid co-treated with Deoxycholic Acid co-treated with Chenodeoxycholic Acid co-treated with Glycodeoxycholic Acid co-treated with Glycocholic Acid] results in decreased expression of CRP mRNA (PMID 34589561)
- [Glycochenodeoxycholic Acid co-treated with Deoxycholic Acid co-treated with Chenodeoxycholic Acid co-treated with Glycodeoxycholic Acid co-treated with Glycocholic Acid co-treated with 6-hydroxy-5-((p- sulfophenyl)azo)-2-naphthalenesulfonic acid disodium salt] results in increased expression of CTTN mRNA (PMID 33819548)
- [6-hydroxy-5-((p- sulfophenyl)azo)-2-naphthalenesulfonic acid disodium salt co-treated with Glycochenodeoxycholic Acid co-treated with Deoxycholic Acid co-treated with Chenodeoxycholic Acid co-treated with Glycodeoxycholic Acid co-treated with Glycocholic Acid] results in decreased expression of CXCL13 mRNA (PMID 34589561)
- [Glycochenodeoxycholic Acid co-treated with Deoxycholic Acid co-treated with Chenodeoxycholic Acid co-treated with Glycodeoxycholic Acid co-treated with Glycocholic Acid co-treated with 6-hydroxy-5-((p- sulfophenyl)azo)-2-naphthalenesulfonic acid disodium salt] results in decreased expression of CXCL8 mRNA (PMID 33819548)
- [6-hydroxy-5-((p- sulfophenyl)azo)-2-naphthalenesulfonic acid disodium salt co-treated with Glycochenodeoxycholic Acid co-treated with Deoxycholic Acid co-treated with Chenodeoxycholic Acid co-treated with Glycodeoxycholic Acid co-treated with Glycocholic Acid] results in increased expression of CYP1A1 mRNA (PMID 34589561)
- [Glycochenodeoxycholic Acid co-treated with Deoxycholic Acid co-treated with Chenodeoxycholic Acid co-treated with Glycodeoxycholic Acid co-treated with Glycocholic Acid co-treated with 6-hydroxy-5-((p- sulfophenyl)azo)-2-naphthalenesulfonic acid disodium salt] results in increased expression of CYP1A1 mRNA (PMID 33819548)
- [6-hydroxy-5-((p- sulfophenyl)azo)-2-naphthalenesulfonic acid disodium salt co-treated with Glycochenodeoxycholic Acid co-treated with Deoxycholic Acid co-treated with Chenodeoxycholic Acid co-treated with Glycodeoxycholic Acid co-treated with Glycocholic Acid] results in increased expression of CYP1A2 mRNA (PMID 34589561)
- [Glycochenodeoxycholic Acid co-treated with Deoxycholic Acid co-treated with Chenodeoxycholic Acid co-treated with Glycodeoxycholic Acid co-treated with Glycocholic Acid co-treated with 6-hydroxy-5-((p- sulfophenyl)azo)-2-naphthalenesulfonic acid disodium salt] results in increased expression of CYP1A2 mRNA (PMID 33819548)
- [Glycochenodeoxycholic Acid co-treated with Deoxycholic Acid co-treated with Chenodeoxycholic Acid co-treated with Glycodeoxycholic Acid co-treated with Glycocholic Acid co-treated with 6-hydroxy-5-((p- sulfophenyl)azo)-2-naphthalenesulfonic acid disodium salt] results in decreased expression of CYP27A1 mRNA (PMID 33819548)
- [Glycochenodeoxycholic Acid co-treated with Deoxycholic Acid co-treated with Chenodeoxycholic Acid co-treated with Glycodeoxycholic Acid co-treated with Glycocholic Acid co-treated with 6-hydroxy-5-((p- sulfophenyl)azo)-2-naphthalenesulfonic acid disodium salt] results in decreased expression of CYP2A6 mRNA (PMID 33819548)
- [Glycochenodeoxycholic Acid co-treated with Deoxycholic Acid co-treated with Chenodeoxycholic Acid co-treated with Glycodeoxycholic Acid co-treated with Glycocholic Acid co-treated with 6-hydroxy-5-((p- sulfophenyl)azo)-2-naphthalenesulfonic acid disodium salt] results in decreased expression of CYP2C19 mRNA (PMID 33819548)
- [Glycochenodeoxycholic Acid co-treated with Deoxycholic Acid co-treated with Chenodeoxycholic Acid co-treated with Glycodeoxycholic Acid co-treated with Glycocholic Acid co-treated with 6-hydroxy-5-((p- sulfophenyl)azo)-2-naphthalenesulfonic acid disodium salt] results in decreased expression of CYP2C8 mRNA (PMID 33819548)
- [Glycochenodeoxycholic Acid co-treated with Deoxycholic Acid co-treated with Chenodeoxycholic Acid co-treated with Glycodeoxycholic Acid co-treated with Glycocholic Acid co-treated with 6-hydroxy-5-((p- sulfophenyl)azo)-2-naphthalenesulfonic acid disodium salt] results in decreased expression of CYP2C9 mRNA (PMID 33819548)
- [6-hydroxy-5-((p- sulfophenyl)azo)-2-naphthalenesulfonic acid disodium salt co-treated with Glycochenodeoxycholic Acid co-treated with Deoxycholic Acid co-treated with Chenodeoxycholic Acid co-treated with Glycodeoxycholic Acid co-treated with Glycocholic Acid] results in decreased expression of CYP2E1 mRNA (PMID 34589561)
- [6-hydroxy-5-((p- sulfophenyl)azo)-2-naphthalenesulfonic acid disodium salt co-treated with Glycochenodeoxycholic Acid co-treated with Deoxycholic Acid co-treated with Chenodeoxycholic Acid co-treated with Glycodeoxycholic Acid co-treated with Glycocholic Acid] results in decreased expression of CYP7A1 mRNA (PMID 34589561)
- [Glycochenodeoxycholic Acid co-treated with Deoxycholic Acid co-treated with Chenodeoxycholic Acid co-treated with Glycodeoxycholic Acid co-treated with Glycocholic Acid co-treated with 6-hydroxy-5-((p- sulfophenyl)azo)-2-naphthalenesulfonic acid disodium salt] results in decreased expression of CYP7A1 mRNA (PMID 33819548)
- [Glycochenodeoxycholic Acid co-treated with Deoxycholic Acid co-treated with Chenodeoxycholic Acid co-treated with Glycodeoxycholic Acid co-treated with Glycocholic Acid co-treated with 6-hydroxy-5-((p- sulfophenyl)azo)-2-naphthalenesulfonic acid disodium salt] results in decreased expression of CYP7B1 mRNA (PMID 33819548)
- [Glycochenodeoxycholic Acid co-treated with Deoxycholic Acid co-treated with Chenodeoxycholic Acid co-treated with Glycodeoxycholic Acid co-treated with Glycocholic Acid co-treated with 6-hydroxy-5-((p- sulfophenyl)azo)-2-naphthalenesulfonic acid disodium salt] results in decreased expression of CYP8B1 mRNA (PMID 33819548)
- [6-hydroxy-5-((p- sulfophenyl)azo)-2-naphthalenesulfonic acid disodium salt co-treated with Glycochenodeoxycholic Acid co-treated with Deoxycholic Acid co-treated with Chenodeoxycholic Acid co-treated with Glycodeoxycholic Acid co-treated with Glycocholic Acid] results in increased expression of DCLK1 mRNA (PMID 34589561)
- [6-hydroxy-5-((p- sulfophenyl)azo)-2-naphthalenesulfonic acid disodium salt co-treated with Glycochenodeoxycholic Acid co-treated with Deoxycholic Acid co-treated with Chenodeoxycholic Acid co-treated with Glycodeoxycholic Acid co-treated with Glycocholic Acid] results in decreased expression of DCN mRNA (PMID 34589561)
- [6-hydroxy-5-((p- sulfophenyl)azo)-2-naphthalenesulfonic acid disodium salt co-treated with Glycochenodeoxycholic Acid co-treated with Deoxycholic Acid co-treated with Chenodeoxycholic Acid co-treated with Glycodeoxycholic Acid co-treated with Glycocholic Acid] results in decreased expression of DLGAP5 mRNA (PMID 34589561)
- [Glycochenodeoxycholic Acid co-treated with Deoxycholic Acid co-treated with Chenodeoxycholic Acid co-treated with Glycodeoxycholic Acid co-treated with Glycocholic Acid co-treated with 6-hydroxy-5-((p- sulfophenyl)azo)-2-naphthalenesulfonic acid disodium salt] results in decreased expression of DNAJC10 mRNA (PMID 33819548)
- [Glycochenodeoxycholic Acid co-treated with Deoxycholic Acid co-treated with Chenodeoxycholic Acid co-treated with Glycodeoxycholic Acid co-treated with Glycocholic Acid co-treated with 6-hydroxy-5-((p- sulfophenyl)azo)-2-naphthalenesulfonic acid disodium salt] results in decreased expression of DNAJC18 mRNA (PMID 33819548)
- [Glycochenodeoxycholic Acid co-treated with Deoxycholic Acid co-treated with Chenodeoxycholic Acid co-treated with Glycodeoxycholic Acid co-treated with Glycocholic Acid co-treated with 6-hydroxy-5-((p- sulfophenyl)azo)-2-naphthalenesulfonic acid disodium salt] results in increased expression of DNAJC9 mRNA (PMID 33819548)
- [6-hydroxy-5-((p- sulfophenyl)azo)-2-naphthalenesulfonic acid disodium salt co-treated with Glycochenodeoxycholic Acid co-treated with Deoxycholic Acid co-treated with Chenodeoxycholic Acid co-treated with Glycodeoxycholic Acid co-treated with Glycocholic Acid] results in decreased expression of DPT mRNA (PMID 34589561)
- [6-hydroxy-5-((p- sulfophenyl)azo)-2-naphthalenesulfonic acid disodium salt co-treated with Glycochenodeoxycholic Acid co-treated with Deoxycholic Acid co-treated with Chenodeoxycholic Acid co-treated with Glycodeoxycholic Acid co-treated with Glycocholic Acid] results in decreased expression of EGR2 mRNA (PMID 34589561)
- [Glycochenodeoxycholic Acid co-treated with Deoxycholic Acid co-treated with Chenodeoxycholic Acid co-treated with Glycodeoxycholic Acid co-treated with Glycocholic Acid co-treated with 6-hydroxy-5-((p- sulfophenyl)azo)-2-naphthalenesulfonic acid disodium salt] results in increased expression of EIF2AK3 mRNA (PMID 33819548)
- Fulvestrant inhibits the reaction [6-hydroxy-5-((p- sulfophenyl)azo)-2-naphthalenesulfonic acid disodium salt results in increased activity of ESR1 protein] (PMID 22562034)
- [6-hydroxy-5-((p- sulfophenyl)azo)-2-naphthalenesulfonic acid disodium salt co-treated with Glycochenodeoxycholic Acid co-treated with Deoxycholic Acid co-treated with Chenodeoxycholic Acid co-treated with Glycodeoxycholic Acid co-treated with Glycocholic Acid] results in decreased expression of FAM111B mRNA (PMID 34589561)
- [6-hydroxy-5-((p- sulfophenyl)azo)-2-naphthalenesulfonic acid disodium salt co-treated with Glycochenodeoxycholic Acid co-treated with Deoxycholic Acid co-treated with Chenodeoxycholic Acid co-treated with Glycodeoxycholic Acid co-treated with Glycocholic Acid] results in increased expression of FHL1 mRNA (PMID 34589561)
- [Glycochenodeoxycholic Acid co-treated with Deoxycholic Acid co-treated with Chenodeoxycholic Acid co-treated with Glycodeoxycholic Acid co-treated with Glycocholic Acid co-treated with 6-hydroxy-5-((p- sulfophenyl)azo)-2-naphthalenesulfonic acid disodium salt] results in decreased expression of FMO1 mRNA (PMID 33819548)
- [Glycochenodeoxycholic Acid co-treated with Deoxycholic Acid co-treated with Chenodeoxycholic Acid co-treated with Glycodeoxycholic Acid co-treated with Glycocholic Acid co-treated with 6-hydroxy-5-((p- sulfophenyl)azo)-2-naphthalenesulfonic acid disodium salt] results in increased expression of FTH1 mRNA (PMID 33819548)
- [Glycochenodeoxycholic Acid co-treated with Deoxycholic Acid co-treated with Chenodeoxycholic Acid co-treated with Glycodeoxycholic Acid co-treated with Glycocholic Acid co-treated with 6-hydroxy-5-((p- sulfophenyl)azo)-2-naphthalenesulfonic acid disodium salt] results in increased expression of GCLM mRNA (PMID 33819548)
- [Glycochenodeoxycholic Acid co-treated with Deoxycholic Acid co-treated with Chenodeoxycholic Acid co-treated with Glycodeoxycholic Acid co-treated with Glycocholic Acid co-treated with 6-hydroxy-5-((p- sulfophenyl)azo)-2-naphthalenesulfonic acid disodium salt] results in decreased expression of GJB2 mRNA (PMID 33819548)
- [Glycochenodeoxycholic Acid co-treated with Deoxycholic Acid co-treated with Chenodeoxycholic Acid co-treated with Glycodeoxycholic Acid co-treated with Glycocholic Acid co-treated with 6-hydroxy-5-((p- sulfophenyl)azo)-2-naphthalenesulfonic acid disodium salt] results in increased expression of GPRC5B mRNA (PMID 33819548)
- [Glycochenodeoxycholic Acid co-treated with Deoxycholic Acid co-treated with Chenodeoxycholic Acid co-treated with Glycodeoxycholic Acid co-treated with Glycocholic Acid co-treated with 6-hydroxy-5-((p- sulfophenyl)azo)-2-naphthalenesulfonic acid disodium salt] results in decreased expression of GPX2 mRNA (PMID 33819548)
- [Glycochenodeoxycholic Acid co-treated with Deoxycholic Acid co-treated with Chenodeoxycholic Acid co-treated with Glycodeoxycholic Acid co-treated with Glycocholic Acid co-treated with 6-hydroxy-5-((p- sulfophenyl)azo)-2-naphthalenesulfonic acid disodium salt] results in decreased expression of GSTA1 mRNA (PMID 33819548)
